Organism: Homo sapiens

Complexes listed under this subunit:
1. [this subunit] x2 [PDB; PDB:6hrl]

Subunit: KLHL17